GO 201
Homo sapiens, Comparative Toxicogenomics Database, MeSH C549568

Effects on cell and tissue processes:
- BCR protein mutant form promotes the reaction [GO 201 results in decreased cell population proliferation], in K562 Cells (PMID 23211037)
- GO 201 promotes the reaction [BCR protein mutant form results in decreased cell population proliferation], in K562 Cells (PMID 23211037)
- GO 201 results in decreased cell population proliferation, in K562 Cells (PMID 23211037)
